Increase, Mitochondrial dysfunction leads to Proteostasis, impaired (part 1 of 2)
Key event relationship 904, AOP-Wiki
Upstream event: Increase, Mitochondrial dysfunction
Downstream event: Proteostasis, impaired

Taxa (evidence): human (high), rat (high), mice (high)
Life stages: All life stages (high)
Sex: Male (high), Female (high)

Part of:
- Inhibition of the mitochondrial complex I of nigro-striatal neurons leads to parkinsonian motor deficits (AOP 3)
- Mitochondrial complex inhibition leading to liver injury (AOP 273)

Description:
In any cell type, including neurons, the protein homeostasis (proteostasis) plays a key role in cellular functions. There are two major systems involved in the removal of damaged cellular structures (e.g. defective mitochondria) and misfolded or damaged proteins, the ubiquitin-proteasome system (UPS) and the autophagy–lysosome pathway (ALP). These processes are highly energy demanding and highly susceptible to oxidative stress. Upon mitochondrial dysfunction UPS and ALP functions are compromised resulting in increased protein aggregation and impaired intracellular protein/organelles transport (e.g. Zaltieri et al., 2015; Song and Cortopassi, 2015; Fujita et al., 2014; Esteves et al., 2011; Sherer et al., 2002).

Weight of evidence:
The weight of evidence supporting the relationship between mitochondrial dysfunction and impaired proteostasis, including the impaired function of UPS and ALP that results in decreased protein degradation and increase protein aggregation is strong.

Biological plausibility:
The biological relationship between Mitochondrial dysfunction and Impaired proteostasis (unbalanced protein homeostasis) that involves dysregulation of proteins degradation (misfolded or damaged) as well as removal of cell organelles is partly understood. Under physiological conditions, mechanisms by which proteostasis is ensured include regulated protein translation, chaperone assisted protein folding and functional protein degradation pathways. Under oxidative stress, the proteostasis function becomes burdened with proteins modified by ROS (Powers et al., 2009; Zaltieri et al., 2015). These changed proteins can lead to further misfolding and aggregation of proteins (especially in non-dividing cells, like neurons). Particularly in DA cells, oxidative stress from dopamine metabolism and dopamine auto-oxidation may selectively increase their vulnerability to CI inhibitors (such as rotenone) and cause additional deregulation of protein degradation (Lotharius and Brundin, 2002; Esteves et al., 2011). As most oxidized proteins get degraded by UPS and ALP (McNaught and Jenner, 2001), mitochondrial dysfunction and subsequent deregulation of proteostasis play a pivotal role in the pathogenesis of PD (Dagda et al., 2013; Pan et al., 2008; Fornai et al., 2005; Sherer et al., 2002). It is also well documented that increased oxidative stress changes the protein degradation machinery and leads to a reduction of proteasome activity (Lin and Beal, 2006; Schapira, 2006).

Empirical evidence:
Based on the existing in vitro and in vivo data it is suggested that mitochondrial dysfunction impairs protein homeostasis through oxidative and nitrosative stress resulting in protein aggregation, disruption of microtubule assembly and damaged intracellular transport of proteins and cell organelles.
Mitochondrial dysfunction by rotenone or MPP+ reduces UPS activity:
- Mitochondrial dysfunction induced by systemic and chronic CI inhibition by rotenone, results in a selective inhibition of proteasomal function in the midbrain (not in cortical or striatal homogenates) of rats that had lost the TH-positive terminals in the striatum. Initially, proteasomal activity showed an acute increase prior to a decrease by 16-31 %, during chronic rotenone exposure (3.0 mg/kg/day, through subcutaneous osmotic pump during 5 weeks). In the same animals a significant and selective increase in ubiquitinated proteins was observed (~ 25%) in the ventral midbrain of lesioned rats, indicating an increase in the proteins levels that have been marked for degradation by UPS. These results were confirmed immunocyto-chemically, pointing out that ubiquitin levels were elevated selectively in DA neurons present in SNpc (Betarbet et al., 2006).
- Nigral neurons in chronically rotenone-treated rats (up to 5 weeks, continuous intrajugular infusion of rotenone at 2.5 mg/kg/day) accumulate fibrillar cytoplasmic inclusions that contain ubiquitin and α-synuclein (the main protein of Lewy bodies observed in PD) (qualitative data, obtained by immuno-electron microscopy) (Betarbet et al., 2000).
- Inhibition of proteasomal function was also observed in in vitro systems using SK-N-MC human neuroblastoma. Exposure to 5 nM rotenone, for up to 4 weeks caused 60% increase in the levels of ubiquinated proteins, suggesting that chronic exposure to rotenone increased the level of misfolded or oxidized proteins targeted for degradation by UPS (Betarbet et al., 2006).
- To determine whether rotenone-induced proteasomal inhibition was due to CI inhibition or direct effects of rotenone on the UPS, proteasomal activity was determined in SKN-MC cells expressing the rotenone-insensitive single-subunit NADH dehydrogenase of Saccharomyces cerevisiae (NDI1), which acts as a "replacement" for the entire CI in mammalian cells (Bai et al., 2001; Seo et al., 2000, 2002). The obtained results confirmed that rotenone-induced proteasomal dysfunction is due to CI inhibition and not to direct effects of rotenone on proteasomal function (Betarbet et al., 2006). In the same study the decreased proteasomal activity and an accumulation of ubiquitinated proteins was completely prevented by continuous treatment with α-tocopherol (62.5 μM added 1 week prior to and continuously thereafter along with 5 nM rotenone) (qualitative data), confirming that oxidative damage played a major role in rotenone-induced proteasomal dysfunction rather than bioenergetic defects. Indeed, chronic, low levels of rotenone exposure did not changed significantly ATP levels (111.5 ± 1.5% of control), but produced ROS (not shown in this study). Similar results were published by Shamoto-Nagai's group (Shamoto-Nagai et al. 2003).
- Rotenone significantly lowered UPS activity in a concentration dependent manner in HEK (human embryonic kidney cells) and SK-N-MC human neuroblatoma cells even after 24 h exposure to doses as low as 10 nM. It caused a reduction in the 20S proteasome activity (by 5-25%) and of the 20S proteasome subunit (by 20-60%) (as shown by increase of GFP-U fluorescence) (Chou et al., 2010). Similar results were obtained using other pesticides that inhibit CI, including pyridaben and fenazaquin (Wang et al., 2006). This effect was mediated by oxidative stress as anti-oxidants, such as butylated-hydroxy toluene (BHT), and catalase attenuated rotenone-induced UPS inhibition. Additionally, nitric oxide (NO) and peroxinitrite contributed to this effect as well, since neuronal nitric oxide synthase (nNOS) inhibitor (LNMMA) attenuated rotenone-induced proteasome inhibition by 20% (Chou et al., 2010) indicating that both oxidative and nitrative stress can directly inhibit the proteasome activity through increased degradation of proteasome subunits. The same mechanisms of proteasome inhibition were suggested by many other studies (e.g. Szweda et al, 2002; Osna et al., 2004; Shamoto-Nagai et al., 2003).
- CI inhibition-induced proteasomal dysfunction has been reported in ventral mesencephalic cultures following acute rotenone or MPP+ exposure (Hoglinger et al., 2003). In DA neurones derived from rat (embryonic day 15.5) ventral mesencephalon, it has been showen that proteasome inhibition (by 100 nm epoxomicin) exacerbated the neurotoxicity of CI inhibitors (by mean of rotenone 30 nM, or MPP+ 3 µM, for 24 hr). All three proteasomal peptidase activities (i.e., chymotrypsin (CT)-like, trypsin (T)-like, and peptidylglutamyl-peptide hydrolase (PGPH) activity) significantly decreased in cultures upon 6 hr treatment with 30 nM rotenone (by 50+-60%) or 30 µM MPP+ (by 25-30%) (Hoglinger et al., 2003).
- CI inhibition-induced proteasomal dysfunction has been reported in human SH-SY5Y neuroblastoma cells following acute rotenone exposure (Shamoto-Nagai et al., 2003). After 96 hr of incubation with 25 or 50 nM rotenone, the activity was reduced respectively to 28.7% and 21.9% of control, and adding ATP did not increase the activity. After 120 hr, the activity was virtually undetectable (with or without added ATP). On the contrary, the levels of the proteins composing proteasome did not change with rotenone treatment (Shamoto-Nagai et al., 2003).
- The ability of rotenone to cause proteasome inhibition via disruption of microtubules (MT) assembly has been also documented. In human embryonic kidney (HEK) and neuroblastoma SK-N-MC cells rotenone (10-100-100 nM, 24 hr) was found to inhibit 26S UPS activity (by 25%, at 10 nM) (Chou et al., 2010). Rotenone was found to interfere with MT assembly at concentrations as low as 10 nM, providing evidence that there could be additional mechanisms implicated in the rotenone induced UPS inhibition, possibly mediated by nitric oxide (NO). In the same study, nocodazole, a MT disrupter (positive control), strongly inhibited the UPS activity (e.g., 10 µM nocodazole caused ~80% decrease of 26S UPS activity) (Chou et al., 2010).
• Oxidative stress triggered by the MPP+ inhibited CI (1 mM, for 2-6-24 hr) led to a decrease in proteolytic activity, as shown in NT2 human teratocarcinoma cells containing mitochondrial DNA (ρ+) and NT2 cells depleted of mtDNA (ρ0) (Domingues et al., 2008). In particular, MPP+ (1 mM, 2 hr) elevated ubiquitinylated protein content (by ~3 fold compared to untreated Ctr), and after 24 hr induced a significant decrease of chymotrypsin-like activity (by ~30%) and peptidyl-glutamyl peptide hydrolytic-like activity (by ~75%) compared to untreated cells (Domingues et al., 2008).
- Mice following continuous MPTP infusion (1-5-30 mg/kg daily) exhibited inhibition of the UPS (respectively by 40-50-60%) and increased inclusions of ubiquitin and α-synuclein in the neurons in the substantia nigra (Fornai et al., 2005).
- A mouse model of mitochondrial CI deficiency (Ndufs4-/- mice) showed an impaired 20S proteasomal activity (by ~50%), leading to increased ubiquitin protein levels (by ~40%) in the substantia nigra (not in cortex and hippocampus), increased of ubiquitin+/TH+ neurons (by ~2 fold, compared to WT mice), and increased ubiquitinated neurofilaments in the midbrain (values of 1.2 - 2.8 vs 1.0 in WT) (Song and Cortopassi, 2015).
Human studies.
- PD patients appear to have an impaired UPS. The presence of aggregated, poly-ubiquitinated proteins in Lewy Bodies indicates that proteolytic dysfunction and proteo-toxicity are critical steps in the pathogenic cascade of PD (Betarbet et al., 2005). In this regard, impairment of proteasomal activity and reduced expression of proteasomal subunits have been reported selectively in subtantia nigra of sporadic PD post-mortem brains (McNaught et al., 2003; McNaught and Jenner, 2001). In particular, in PD, there was a 40.2% reduction in the amount of α-subunits in the SNc. On the opposite α-subunits levels were increased by 9.2% in the cerebral cortex and by 29.1% in the striatum in PD compared to Ctr (McNaught et al., 2003). Chymotrypsin-like, trypsin-like, and peptidyl glutamyl-peptide hydrolytic (PGPH) 20/26S proteasomal activities were significantly decreased in the substantia nigra (by 43.9%, 45.9%, and 44.6% respectively) (not in the cortex or striatum) in PD patients. At the same time, in PD there was a marked increase in the levels of PA700 subunits (the 19S regulatory complex of the 26S proteasome) in the frontal cortex and/or the striatum compared to controls, while in the SNpc PA700 subunits resulted decreased up 33%, whereas levels of nigral PA28 were almost undetectable in both normal and PD subjects (McNaught et al., 2003).
- Steady-state levels of soluble AF-6 (modulates parkin ubiquitin-ligase activity) have been found significantly lower in the caudate/putamen (~66% lower) as well as in the SN of PD patients (~66% lower). AF-6 was also detected in ∼25% of mature Lewy bodies and in occasional Lewy neurites in the substantia nigra of the four PD brains analysed, and may contribute to the disruption of mitochondrial homeostasis (Haskin et al. 2013).
- HDAC6 has recently been identified by immunocytochemistry as a constituent in Lewy bodies of PD and dementia with LBs (DLB), as well as in glial cytoplasmic inclusions in multiple system atrophy (MSA) (Kawaguchi et al. 2003; Miki et al. 2011; Chiba et al. 2012). HDAC6 is considered a sensor of proteasomal inhibition and a cellular stress surveillance factor. Upon proteasomal inhibition, HDAC6 is relocated and recruited to polyubiquitin-positive aggresomes. HDAC6 inhibition elicits tubulin acetylation and restores microtubule (MT)-dependent transport mechanisms in neurons (Richter-Landsberg and Leyk, 2013).
- Basal activity of 20S proteasome was significantly reduced (by ~33%) in PD as compared to control fibroblasts. Higher accumulation of ubiquitinated proteins (by ~2 fold), representative of impaired 26S proteasome function, were found in PD as compared to Ctr cells at baseline. In the presence of rotenone (20 and 500 μM, 6 hr) PD-derived fibroblasts showed a higher induction of 20S proteasome activity (~15% higher) as compared to Ctr fibroblasts, with no significant changes in autophagy (except from increased LC3-II accumulation in both groups after exposure to 500 μM rotenone) (Ambrosi et al., 2014).
Mitochondrial dysfunction by rotenone or MPP+ deregulates ALP activity
- Exposure to rotenone (10 μM, 24 hr) induced neurotoxicity in human neuronal SH-SY5Y cells (number of dead cells was 8 folds higher than Ctr group) and pre-treatment with rapamycin (3 μM, 48 hrs) (strong inducers of autophagy) robustly protected against rotenone-mediated toxicity (number of dead cells was 3 folds higher than Ctr group) and this was due to the induction of autophagy. Indeed, suppression of autophagy (by silencing of Atg5) blocked the neuroprotection of rapamycin (Pan et al., 2009).
- Similar results were produced using kaempferol (6 μM, 1 hr prior addition of rotenone) and rotenone (50 nM, max up to 24 hr) on SH-SY5Y cells. Kaempferol was found to counteract rotenone-induced effects (see KER2) and these protective effects were related to induction of autophagy (6 hr kaempferol induced LC3-II formation, as shown by Western blot) (Filomeni et al., 2012).
- Treatment of SH-SY5Y cells with high doses of rotenone (500 nM, 48 hr) induced Atg5–Atg12 dependent autophagy, which leads to lysosomal dysfunction, increased p62 levels, and an aberrant accumulation of α-synuclein (Pan et al., 2009; Dadakhujaev et al., 2010). In particular, in α-synuclein expressing SH-SY5Y cells Atg5–Atg12 were increased by addition of rotenone and rapamycin (100 nM, 48 hr). Co-treatment with rotenone and autophagy inhibitors (e.g., 3-MA, bafilomycin or wortmannin) similarly diminished the level of Atg5–Atg12 in α-synuclein expressing cells (western blot analyses) (Dadakhujaev et al., 2010).
- A few studies have suggested that rotenone can act as an inducer of autophagic flux. For instance, treating human embryonic kidney cells (HEK 293) and U87 glioma cells with rotenone (50 μM, for 0-72 hr) caused cell death (in HEK 293 cells, rotenone induced 30% cell death, after 72 hr; in U87 cells, 40%) by upregulating autophagy and mitophagy (as shown by increase of cells with AVOs (indicative of autophagosomes and autolysosomes, analysed by flow cytometry): by ~14% in HEK 293 cells, and by ~20% in U87 cells, as compared to untreated cells, 0%), a process that is supposed to be triggered by mitochondrial superoxide (Chen et al., 2007).
- Increased autophagic flux has been observed in SH-SY5Y cells and primary cortical neurons treated respectively with 1 μM and 250 nM of rotenone. Rotenone elicited increases in autophagy (~ 2 folds vs Ctr) and mitophagy (i.e., as shown by the percentage of GFP-LC3 puncta colocalizing with mitochondria (~ 4 folds vs Ctr), indicating a preferential increase in “mitophagosomes” relative to total autophagosomes. Additionally, rotenone induced a decrease in p62 (SQSMT1), levels (~40% decrease with 250 nM), consistent with increased autophagic flux. This effect was reversed by co-treating cells with bafilomycin A2, a specific inhibitor of vacuolar-type H(+)-ATPase, or by RNAi (knockdown of ATG7 and ATG8/LC3). The mechanism by which LC3 recognizes damaged mitochondria in rotenone-treated neurons involves, among others, the externalization of cardiolipin and recruitment of LC3 at the mitochondria initiating rotenone induced-mitophagy and lysosomal-mediated degradation of mitochondria (Chu et al., 2013).
- In the study by Wu et al., (2015) chronically rotenone-treated rats (male Lewis rats received rotenone 1mg/kg subcutaneously twice a day for 8 weeks) had a robust loss of TH+ neurons in striatum (~50%) and in SNpc (~30%). However, in the remaining DA neurons of SNpc, cytoplasmic inclusions containing α-synuclein were observed (~7% of α-synuclein+/TH+ cells vs ~2% in Ctr), probably due to rotenone-induced decreased degradation of the autophagosomes (upregulation of LC3-II by ~30%, Beclin 1 by ~10%, and p62 by ~150%, after 24 hr rotenone) indicating decreased ALP function. Compared with the control group, the nigral DA neurons of the rotenone-treated group exhibited an increased diffuse distribution of LAMP2 (~15% vs ~25% Ctr) and cathepsin D (~22% vs ~60% Ctr) instead of punctuate pattern, indicating impaired lysosome integrity and a redistribution of cathepsin D from lysosomes to the cytosol. In parallel in vitro studies by the same group showed that PC12 cells exposed to rotenone (500 nM for 24 hr) underwent increased protein levels (but not mRNA levels) of α-synuclein (~4.5 folds vs Ctr), indicating an impairment of protein degradation. In TEM pictures, the majority of neurons displayed mitochondrial swelling, crista fragmentation, and accumulation of double membrane structures containing damaged mitochondria, which were stalled autophagosomes (Wu et al., 2015).
Similar results, showing impaired autophagic flux resulting in α-synuclein accumulation and the rupture of lysosomes in neuronal cell lines exposed to rotenone have been described in many other studies (e.g. Mader et al., 2012; Sarkar et al., 2014).
- Rotenone produced bidirectional effects on macroautophagy (decrease or increase). This may be attributed to differences in the dosage, the duration, and cell type which can produce variable levels of ROS and mitochondrial damage (Pan et al., 2009; Dadakhujaev et al., 2010; Chen et al., 2007; Filomeni et al., 2012; Mader et al., 2012).
- MPP+ (2.5 mM, 24 - 48 hr) increased autophagy (~14 folds increase vs Ctr, of LC3-II) and mitochondrial loss in SH-SY5Y cells (a DA neuronal cell line widely used as a cell culture model of PD) by increased MAP kinase signalling (MEK inhibition by UO126 reversed by both autophagy and mitochondrial loss elicited by MPP+) (Zhu et al., 2007).
- Another study from the same group showed that longer MPP+ treatment (250 μM, 2 weeks) induced formation of enlarged, coarse GFP-LC3 puncta, in a time- and dose-dependent manner (~1.8% of cells presenting coarse GFP-LC3 puncta, vs ~0.2% in Ctr, at 14 days with 250 μM rotenone) (Zhu et al., 2012).
- An in vitro study on MN9D cells (a fusion of embryonic ventral mesencephalic and neuroblastoma cells, used as a model of DA neurons) showed that MPP+ (50 μM, for 24 hr) blocked autophagic flux, as evidenced by increased steady-state levels of p62 (qualitative data, Western blot), increased of authophagic vacuoles numbers (~3 folds vs Ctr) along with lysosomal depletion and dysfunction presumably due to leakage of lysosomes, impaired lysosomal biogenesis, and increased proteasomal-mediated degradation of proteins (as shown by time-dependent increase of ubiquitinated proteins, by IC) (Lim et al., 2011).
- In another study human neuroblastoma BE-M17 cells were treated with MPP+ (0.25-2.5 mM, 24 hr); Lamp1 protein levels were decreased in a dose-dependent manner in MPP+-treated cells (by ~40% at 2.5 mM), without concomitant decreases in mRNA expression levels. Also, LC3-II increased in a dose-dependent manner with MPP+ treatment (~3000% increase at 2.5 mM vs Ctr), indicating lysosome depletion and autophagosome accumulation upon MPP+ treatment. These data were confirmed in vivo: lysosomal depletion and accumulation of autophagosomes (as shown by ~600% increase of LC3-II, and ~40% decrease of Lamp1, after 1 day of MPTP injection compared to saline) occurred also in MPTP-intoxicated mice (30 mg/kg/day, for 5 consecutive days) (Dehay et al., 2010).
- Other in vivo data support a negative role of MPTP on autophagic flux. Mice were i.p. injected with 2 mg/ml MPTP (30 mg/kg) for 7 days. Suppression of autophagic flux induced by MPTP (~20% reduction vs Ctr) was detrimental to neuronal survival (as shown by ~60% decrease of TH+ neurons). Treating mice with the autophagy inducer rapamycin after seven days of MPTP treatment (daily i.p. injections of 2 mg/ml MPTP (30 mg/kg) for 7 days, followed by 0.1 ml of 20 µg/ml rapamycin by i.v. for an additional 7 days), significantly increased the number of surviving dopamine neurons (~60% TH+ neurons vs ~30% with MPTP alone, as compared to Ctr 100%) and the levels of TH protein (~75% vs ~60% with MPTP alone, as compared to Ctr 100%) and decreased the levels of α-synuclein aggregates (~210% of α-synuclein protein level, vs ~300% with MPTP alone, as compared to Ctr 100%) (Liu et al., 2013).
- Treating mice with the autophagy inducer rapamycin after seven days of MPTP treatment (daily i.p. injections of 2 mg/ml MPTP (30 mg/kg) for 7 days, followed by 0.1 ml of 20 µg/ml rapamycin by i.v. for an additional 7 days), significantly increased the number of surviving dopamine neurons (~75% of TH protein level vs ~60% with MPTP alone) and decreases the levels of α-synuclein aggregates (~210% of α-synuclein protein level, vs ~300% with MPTP alone) (Liu et al., 2013).
MPP+ induced dysregulation of macroautophagy in neurons is discussed in recently published reviews (e.g. Cherra et al., 2010; Jiang et al., 2010). The potential other mechanisms by which rotenone or MPTP induce mitochondrial dysfunction are further discussed in recent publications (e.g. Dagda et al., 2013; Esteves et al., 2011).
Impaired UPS and ALP function leads to α-synuclein aggregation:
α-synuclein is one of the most abundant neuronal proteins (Vekrellis et al., 2011). Several PD-related mutations and environmental toxicants cause autophagy dysfunction and lead to the accumulation of misfolded proteins in DA neurons, including α-synuclein. Both monomeric and aggregated forms of α-synuclein can be degraded by macroautophagy, whereas only wild-type α-synuclein (not Ala30Pro, Ala53Thr and Glu46Lys mutant forms) is degraded by the process of chaperone-mediated autophagy (CMA) (Vekrellis et al., 2011).
- Rotenone-induced α-synuclein aggregation has the ability to inhibit proteasome activity due to its propensity to assemble into filaments (as reviewed in Zaltieri et al., 2015). In particular, expression of α-synuclein was found to inhibit proteasome activity in SH-SY5Y cells. Increased levels of GFP-CL1 band were observed in cells coexpressing GFP-CL1 and α-synuclein (~9000 arbitrary units (au) vs ~500 au in DMSO-Ctr), indicating that proteasome activity is inhibited effectively by expression of α-synuclein (Nonaka and Hasegawa, 2009).
- By using stable PC12 cell lines expressing wild-type (WT) or A53T mutant human α-synuclein it has been shown that cells expressing mutant α-synuclein showed: (1) disruption of the ubiquitin-dependent proteolytic system, manifested by small cytoplasmic ubiquitinated aggregates and by an increase in polyubiquitinated proteins (qualitative data); (2) marked accumulation of autophagic-vesicular structures (qualitative data); (3) reduction of lysosomal hydrolysis and chymotrypsin-like proteasomal function (by ~ 30%, compared to WT) (Stefanis et al., 2001).
- Rotenone- (or MPP+)-induced inhibition of CI results in calcium (Ca2+) release from mitochondria. Calcium rise and oxidative stress cooperatively can promote α-synuclein aggregation (Follett et al., 2013; Goodwin et al., 2013; Nath et al., 2011).
- For instance, to investigate the influence of raised Ca2+ in response to plasma membrane depolarization on the aggregation of a-synuclein, HEK293T and SH-SY5Y neuroblastoma cells have been used and depolarized by addition of KCl to the cell culture medium. After KCl treatment (50 mM) increase of cellular Ca2+ was observed (~90% increase 20 min after KCl treatment), leading to the formation of frequent perinuclear α-synuclein focal aggregates at 26–74 hr post-treatment (qualitative IC images). By adding TMO (a selective T-type Ca2+ channel blocker) no a-synuclein aggregates were detected (Follett et al., 2013).
- Similarly, increased intracellular free Ca2+ (obtained by treating cells with either calcium ionophore or thapsigargin) induced the formation of α-synuclein aggregates in α-synuclein-GFP-transfected 1321N1 glioma cells (~65% increase compared to Ctr-untreated cells) (Nath et al., 2011).
- On the other hand, α-synuclein can control mitochondrial calcium homeostasis by enhancing endoplasmic reticulum-mitochondria interactions. Silencing of endogenous α-synuclein (siRNA-α-syn) in HeLa cells was found to impair mitochondrial Ca2+ transients (~35% decrease compared to Ctr-scrambled siRNA) and morphology (Calì et al., 2012). Also, α-synuclein oligomerization exacerbates calcium dysregulation by increasing mitochondria permeability transition (Danzer et al., 2007). Therefore, it is possible that mitochondrial dysfunction-induced calcium rise precede the onset of α-synuclein accumulation leading to UPS inhibition (Chou et al., 2010).
- It has been demonstrated that rotenone increased the intracellular calcium levels, triggering aggregation and phosphorylation of α-synuclein in a calcium-dependent manner. The aggregation of α-synuclein in PC12 cells following rotenone exposure was observed in a dose and time-dependent manner (1, 10 and 100 nM for 48 hrs, 3 days, 1 and 3 weeks) (~4 fold increase of α-syn with 100 nM rotenone for 48 hr, vs Ctr; and also, ~2.5 fold increase of α-syn with 1 nM rotenone for 1 week, vs Ctr) as evaluated via a variety of methods, including western blotting, immunofluorescence and electron microscopy. The observed attenuation of autophagy and α-synuclein aggregation was reversed by scavenging calcium (by using the calcium chelator BAPTA at 10 μM). Aggregated α-synuclein is typically degraded by autophagy, but rotenone impaired this process (Yuan et al., 2015).
- Under physiological conditions, α-synuclein is degraded by both the proteasome and autophagy. Mutant α-synuclein inhibits ALP functioning by tightly binding to the receptor on the lysosomal membrane for autophagy pathway control (e.g. Pan et al., 2009; Betarbet et al., 2000).
- The strongest evidence supporting that mitochondrial dysfunction precedes the onset of α-synuclein pathology derives from studies on rotenone and MPTP in which repetitive exposure of rodents and monkeys to these chemicals via oral, intraperitoneal, intragastric, or nasal administration resulted in the pathological accumulation of α-synuclein in central as well as peripheral neurons (Cannon et al., 2009; Drolet et al., 2009; Mandel et al., 2004; Pan-Montojo et al., 2012 and 2010; Tristão et al., 2014). For example, male Lewis rats were injected with rotenone (2.0 mg/kg, i.p.) and sacrificed at 0, 4, 8, 16, or 32 h after injection and showed α-synuclein and poly-ubiquitin accumulation and aggregation (as shown by IHC data) (Cannon et al., 2009).
Drolet and colleagues injected rats with rotenone (2.0 mg/kg, 1.0 ml/kg, i.p. 5 injections/week for 6 weeks) and found formic acid-resistant α-synuclein aggregates in the small intestine myenteric plexus, particularly 6-months after the last rotenone injection (3.5 median, vs 2.0 in Ctr) (Drolet et al., 2009). Mandel et al. injected male C57-BL mice with MPTP (24 mg/kg/day, ip for 5 days) and found α-synuclein aggregates (IHC data), which were decreased by using the radical scavengers apomorphine (injected s.c. at 10 mg/kg/day) or epigallocatechin-3-gallate (EGCG, given alone orally, 2 mg/kg/d) for 10 days) or a combination of both (Mandel et al., 2004).
Inhibition of the mitochondria respiratory chain induces oxidative stress that in turn leads to lipid peroxidation of cellular and vesicular membranes at synaptic sites, resulting in dysfunction of neurotransmitter release. These effects facilitate α-synuclein conformational changes, such as accumulation, and aggregation. It has been demonstrated that synaptic dysfunction (caused by mitochondrial dysfunction) triggered the accumulation of α-synuclein (Nakata et al., 2012). Also, alterations of mitochondrial fission or dynamics can reduce synaptic mitochondrial load and impair neuronal function by hindering the proper energy demand to ensure synaptic function. Mitochondrial behaviours, especially those regulated by neuronal activity and synapse location, determine their distribution in the axon (Obashi and Okabe, 2013). These observations support the idea that mitochondrial dysfunction can affect synaptic environment and consequently result in α-synuclein accumulation at synapses (Zaltieri et al., 2015).
- It was found that continuous administration of MPTP produced formation of nigral inclusions immunoreactive for ubiquitin and α-synuclein (Fornai et al., 2005). Mice were implanted with osmotic pump to deliver MPTP-HCl. Delayed and prolonged inhibition of striatal proteasome activity (i.e., 40-50-60% inhibition of UPS) occurred after continuous MPTP administration (respectively, 1-5-30 mg/kg MPTP daily) for the indicated time periods (Fig. 1) (Fornai et al, 2005). Continuous MPTP infusions caused also a long-lasting activation of glucose uptake. Additionally, in mice lacking α-synuclein, the MPTP-induced inhibition of the UPS system and the production of inclusion bodies were reduced (e.g., Ctr mice showed ~40% inhibition of postglutamyl peptidase (PGPH) activity, vs ~13% inhibition observed in α-synuclein KO mice) (Fig. 2), suggesting that α-synuclein could play an important role in UPS inhibition induced by MPP+ (Fornai et al., 2005). These data suggest that continuous, low-level exposure of mice to MPTP causes a Parkinson-like syndrome in a α-synuclein-dependent manner (Fornai et al., 2005).
These results are supported by other studies showing that α-synuclein−/− mice are resistant to MPTP toxicity (Dauer et al., 2002; Drolet et al., 2004). MPTP exposure (0.5, 5, 50 µM, 48 hr) increases in a dose-dependent manner the α-synuclein protein level in mesencephalic neurons in culture (e.g., ~70% increase at 5 µM vs Ctr) (Duka et al., 2006). Increased expression of α-synuclein predisposes DA neuronal cells to proteasomal dysfunction (~50% decrease compared to Ctr-vector cells) (Sun et al., 2005).
- Accumulation/overexpression of α-synuclein, both wild type and mutant, potentiates inhibition of proteasomal activity. Cells expressing mutant α-synuclein showed a reduction of lysosomal hydrolysis and chymotrypsin-like UPS function (by ~30%, compared to WT) (Stefanis et al., 2001).
- Proteasomal inhibition (by mean of lactacystin, a proteasome inhibitor, used at different concentrations for 24 hr) contributes to the accumulation of α-synuclein as it has been described by immunostaining in PC12 cells (Rideout et al., 2001) and in primary mesencephalic neurons (McNaught et al., 2002).
- α-Synuclein levels were selectively increased in the ventral midbrain (VMB) region of rotenone-infused rats with or without lesion (~ 110% increase vs Ctr) (Fig. 3) (Betarbet et al., 2006). Rotenone was administered up to 5 weeks, at 2.5 mg/kg/day. Additionally, 4 weeks of in vitro rotenone exposure (5 nM, on SK-N-MC human neuroblastoma cells) increased α-Synuclein levels by 24%, while lactacystin (9 μM, overnight) did not induce any detectable changes in α-synuclein levels. α-Tocopherol attenuated the rotenone-induced increase in α-synuclein (comparable to Ctr) (Fig. 4). Furthermore, levels of ubiquitinated proteins detected in solubilized protein fractions from SK-N-MC cells resulted increased (by 60%) with rotenone treatment (5 nM), and even more (by 484%) with rotenone combined with lactacystin (Fig. 5) (Betarbet et al., 2006).
- CI inhibition-induced proteasomal dysfunction has been reported in human SH-SY5Y neuroblastoma cells following acute rotenone exposure (Shamoto-Nagai et al., 2003). The proteasome activity decreased in the cells treated with rotenone (25 or 50 nM) in a time- and dose-dependent way. ATP addition restored the reduction of proteasome activity in the cells treated with 25 nM rotenone for 72 hr. However, after 96 hr of incubation with 25 or 50 nM rotenone, the activity was reduced respectively to 28.7% and 21.9% of control, and adding ATP did not increase the activity. After 120 hr, the activity was virtually undetectable (with or without added ATP) (Fig. 6). On the contrary, the levels of the proteins composing proteasome did not change with rotenone treatment (Shamoto-Nagai et al., 2003).
Cytoskeletal damage further enhances disturbed proteostasis:
- α-synuclein can trigger hyperphosphorylation of Tau. Treatment of primary mesencephalic neurons acutely (48 h) or subchronic treatment of wild-type (WT) mice with MPP+/MPTP results in selective dose-dependent hyperphosphorylation of Tau at Ser396/404 (p-Tau). The presence of α-synuclein was absolutely mandatory to observe MPP+/MPTP-induced increases in p-Tau levels, since no alterations in p-Tau were seen in transfected cells not expressing α-synuclein or in α-synuclein-/- mice. MPP+/MPTP also induced a significant accumulation of α-synuclein in both mesencephalic neurons and in WT mice striatum. Sub-chronic MPTP exposure increased phosphorylated-Tau in striatum of WT (but not α-Syn-/- mice) causing microtubule (MT) cytoskeleton instability that affects cellular microtubule transport (including axonal transport) (Qureshi et al., 2009; Duka et al., 2006). For instance, MPTP was found to elicit an increase of phosphorylated Tau at Ser262 by 2.8-, 4.5-, 4.6-, and 4.0-fold higher in 1, 5, 25, and 50 μM MPTP-treated cells than the basal level observed in Ctr/vehicle-treated cells, respectively. Additionally, MPTP caused a dose-dependent increase in the intracellular α-synuclein level in M17 human neuroblastoma cells (~3.5 fold increase in cells treated with 25 μM MPTP vs Ctr) (Qureshi and Paudel, 2009). These results were confirmed by other studies (e.g. Dauer et al., 2002; Drolet et al., 2004 etc.).
- α-synuclein accumulation followed by MT depolymerisation induces disruption in axonal transport, which leads to an accumulation of damaged organelles, aggregated/misfolded proteins and impaired vesicular release. Dopamine is leaking from the vesicles to the cytosol promoting an increase in oxidative stress, potentiated by dopamine oxidation (Feng, 2006; Kim et al., 2007). When microtubule network is disrupted, the amount of free tubulin increases, triggering α-synuclein fibrillization (Payton et al., 2001).
- Axonal transport might be impaired by misfolded α-synuclein through perturbation of microtubule assembly (Esposito et al., 2007; Lee et al., 2002; Chen et al., 2007 ), especially together with MAPT protein (Qureshi and Paudel, 2011; Giasson et al., 2003). It induces not only microtubule disruption but also impairs microtubule-dependent trafficking (Lee at al., 2006). MT-dependent transport is important for maintaining the Golgi structure, and thus, depolymerization of the MT leads to a specific pattern of Golgi fragmentation (Cole et al., 1996). When the MT network was disrupted by nocodazole treatment (5 µg/mL) or α-synuclein was overexpressed, this normally compact organelle was fragmented and dispersed (IC images) as shown in COS-7 cells (Lee at al., 2006). Similarly, overexpression of α-synuclein in differentiated SH-SY5Y cells caused Golgi fragmentation (e.g., ~190% increased fragmented Golgi at 12 m.o.i. (multiplicity of infection) of α-synuclein vs Ctr) (Lee at al., 2006).
- It was found that α-synuclein mutants associated with PD exhibit reduced transport in neurons, as shown in rat primary neuronal cortical cultures transfected with wild-type (WT), A53T or A30P α-synuclein. For instance, the rate of transport (expressed in µm/hr) was reduced of ~55% and ~60% after 3-4 hr for A30P and A53T respectively (vs Ctr-WT) (Saha et al., 2004).
- Damaged cytoskeletal proteins disrupt also mitochondrial trafficking. Mitochondria use cytoskeletal proteins as tracks for their directional movement (Nogales, 2000). The cytoskeletal system regulates not only mitochondrial movement but also their morphology and function. Therefore, damage to microtubules perturbs transport of mitochondria through axons, increasing their retrograde movement. These changes in mitochondria dynamics lead to a decrease of mitochondria numbers in axons and mitochondria accumulation in cell bodies (De vos et al., 2007; Miller and Sheetz, 2004). Depletion of mitochondria quantity and function in axons occurs in neurodegenerative disorders (Brownlees et al., 2002; Stamer et al., 2002). Since mitochondria are ATP suppliers and microtubules need ATP to accomplish their function, mitochondrial dysfunction has a profound effect on axonal transport and function (De Vos et al., 2008).
- Mitochondrial dysfunction may damage mitochondrial trafficking through calcium dysregulation. Cytosolic Ca2+ is one of the best-studied regulators of mitochondrial movement. Elevation of cytosolic Ca2+ stops both the anterograde and retrograde trafficking of mitochondria in neurons and in many cell lines. (Chang et al. 2006; Szabadkai et al. 2006). In H9c2 cells simultaneous measurements of free Ca2+ levels and mitochondrial dynamics showed that 50% reductions in mitochondrial movement occurred at concentrations of approximately 400 nM Ca2+, and a complete arrest in the low micromolar range (Yi et al. 2004; Saotome et al., 2008). These are indirect proofs suggesting that inhibition of CI, followed by mitochondrial dysfunction, could damage mitochondrial trafficking. Also, chronic exposure to rotenone (50 nM at different times of exposure) was reported to reduce mitochondrial movement in differentiated SH-SY5Y cells (e.g., ~30% reduction of mitochondrial movement (µm/sec) after 8 days of rotenone treatment vs Ctr) (Borland et al., 2008).
Human studies
- In PD patient postmortem cortical tissues, levels of oligomeric α-synuclein in SNpc (~1000% vs Ctr samples) and expression of LC3-II levels (~130% vs Ctr samples) were up-regulated (Yu et al., 2009) (for further info, see the review from Vekrellis et al., 2011).
- The pathological observations in PD autopsy brains showed that LC3-II levels were elevated in the SNpc and amygdala of PD brain samples, suggesting an increase in macroautophagy (but they did not reach statistical significance). LC3 colocalized with α-synuclein in most LBs and Lewy neurites in PD SNpc as well as in small punctate α-synuclein immunoreactive inclusions (IC images) (Alvarez-Erviti et al., 2010).
- Analogously, another study reported that brain homogenates derived from the temporal cortex of dementia with LB (DLB) patients vs non-demented controls were characterized by higher levels of both mTor (~130% vs Ctr) and p-mTor (~ 10 folds higher than Ctr), and levels of Atg7 (molecular initiator of autophagy) were moderately reduced in DLB cases compared to Ctr (~ 40% lower than Ctr). Consistent with the studies in human brains, levels of both mTor and p-mTor were increased in the membrane fractions from brains of α-synuclein tg mice compared to non tg controls (respectively, by ~250% and ~200% vs Ctr), and levels of Atg7 were reduced in α-synuclein tg brains compared to non tg controls (~75% less than Ctr) (Crews et al., 2010).
- Another study showed that post-mortem brain samples derived from PD patients, compared to age-matched controls, presented significant reductions of LAMP1 (2069.10 ± 329.52), CatD (1809.35 ± 533.47), HSP73 (2604.92 ± 494.56), and 20S proteasome (1660.84 ± 229.87) calculated by optic density (OD) measures (Chu et al., 2009). These data globally indicate that the functions of both the UPS and ALP systems is compromised in PD patients.

Uncertainties and inconsistencies:
- The exact molecular link from mitochondrial dysfunction to disturbed proteostasis is not known. It is not clear which is the oxidative modification that drives the process.
- The sequence of events taking place after inhibition of CI is not entirely clear (Zaltieri et al., 2015). Some studies suggest that induced oxidative stress leads to α-synuclein aggregation that triggers proteosomal dysfunction (Betarbet et al., 2006). Such order of events is suggested to take place in vivo (McNaught and Jenner, 2001). However, in other studies opposite sequence of events is proposed suggesting that first proteosomal dysfunction take place that leads to α-synuclein aggregation.
A vicious circle is observed here as α-synuclein aggregation potentiates proteosomal dysfunction and v/v. In this vicious cycle it is difficult to establish exact quantitative relationship of these two events.
- Whether α-synuclein is a substrate for proteasome remains controversial since both positive and negative data have been reported (Paxinou et al., 2001). Furthermore, polyubiquitination of α-synuclein, a prerequisite for 26S proteasomal degradation has yet to be reported (Stefanis et al., 2001). It is also not clear whether polyubiquitination of α-synuclein is necessary for its degradation. However, α-synuclein gets targeted by the UPS in the SHSY5Y neuroblastoma cell line. Phosphorylated α-synuclein gets targeted to mono- or di-ubiquitination in synucleinopathy brains (Hasegawa et al., 2002), but it is not clear if this modification can play any role in proteasomal degradation since monoubiquitination of proteins serves mainly as a signal for endocytosis or membrane trafficking.